MNXR120905: bacteriochlorophyllide-a dehydrogenase

Reaction: NADH (MNXM10) + H(+) (MNXM1) + 3-acetyl-3-devinylchlorophyllide a (MNXM739420) = 3-devinyl-3-(1-hydroxyethyl)chlorophyllide a (MNXM739421) + NAD(+) (MNXM8)
Mass and charge balanced.
Compounds:
- NADH (MNXM10; chebi:57945), C21H27N7O14P2, charge -2, SMILES NC(=O)C1=CN([C@@H]2O[C@H](COP(=O)([O-])OP(=O)([O-])OC[C@H]3O[C@@H](N4C=NC5=C4N=CN=C5N)[C@H](O)[C@@H]3O)[C@@H](O)[C@H]2O)C=CC1
- H(+) (MNXM1; mnx:PROTON), H, charge 1, SMILES [H+]
- 3-acetyl-3-devinylchlorophyllide a (MNXM739420; metacycM:CPD-18840), C35H32MgN4O6, charge -2, SMILES CCC1=C(C)C2=CC3=C(C(C)=O)C(C)=C4C=C5[C@@H](C)[C@H](CCC(=O)[O-])C6=N5~[Mg]5(N43)N3C(=CC1=N2~5)C(C)=C1C(=O)[C-](C(=O)OC)C6=C13
- 3-devinyl-3-(1-hydroxyethyl)chlorophyllide a (MNXM739421; metacycM:CPD-9064), C35H34MgN4O6, charge -2, SMILES CCC1=C(C)C2=CC3=C(C(C)O)C(C)=C4C=C5[C@@H](C)[C@H](CCC(=O)[O-])C6=N5~[Mg]5(N43)N3C(=CC1=N2~5)C(C)=C1C(=O)[C-](C(=O)OC)C6=C13
- NAD(+) (MNXM8; chebi:57540), C21H26N7O14P2, charge -1, SMILES NC(=O)C1=CC=C[N+]([C@@H]2O[C@H](COP(=O)([O-])OP(=O)([O-])OC[C@H]3O[C@@H](N4C=NC5=C4N=CN=C5N)[C@H](O)[C@@H]3O)[C@@H](O)[C@H]2O)=C1
EC numbers: 1.1.1.396 (bacteriochlorophyllide-a dehydrogenase)

The same reaction in each source database:
- MetaCyc RXN-17424: 3-devinyl-3-(1-hydroxyethyl)chlorophyllide a + NAD+ => 3-acetyl-3-devinylchlorophyllide a + NADH + H+
